MNXR199322: reaction in the MetaNetX namespace

Reaction: 4-(glutathion-S-yl)-2,5,6-trichloroisophthalonitril + glutathione = 4,6-bis(glutathion-S-yl)-2,5-dichloroisophthalonitril + H(+) + chloride
Mass and charge balanced.
Compounds:
- 4-(glutathion-S-yl)-2,5,6-trichloroisophthalonitril (MNXM1132853; metacycM:CPD-24312), C18H15Cl3N5O6S, charge -1, SMILES N#CC1=C(Cl)C(C#N)=C(SC[C@H](NC(=O)CC[C@H]([NH3+])C(=O)[O-])C(=O)NCC(=O)[O-])C(Cl)=C1Cl
- glutathione (MNXM490899; chebi:57925), C10H16N3O6S, charge -1, SMILES [NH3+][C@@H](CCC(=O)N[C@@H](CS)C(=O)NCC(=O)[O-])C(=O)[O-]
- 4,6-bis(glutathion-S-yl)-2,5-dichloroisophthalonitril (MNXM1132854; metacycM:CPD-24313), C28H30Cl2N8O12S2, charge -2, SMILES N#CC1=C(Cl)C(C#N)=C(SC[C@H](NC(=O)CC[C@H]([NH3+])C(=O)[O-])C(=O)NCC(=O)[O-])C(Cl)=C1SC[C@H](NC(=O)CC[C@H]([NH3+])C(=O)[O-])C(=O)NCC(=O)[O-]
- H(+) (MNXM1; mnx:PROTON), H, charge 1, SMILES [H+]
- chloride (MNXM735978; chebi:17996), Cl, charge -1, SMILES [Cl-]

The same reaction in each source database:
- MetaCyc RXN-22466: glutathione + 4-(glutathion-S-yl)-2,5,6-trichloroisophthalonitril => 4,6-bis(glutathion-S-yl)-2,5-dichloroisophthalonitril + chloride + H+
